A KEGG ortholog group

Pathways:
- Secondary bile acid biosynthesis (map00121)

Functional classification:
- Enzymes > 1. Oxidoreductases > 1.1  Acting on the CH-OH group of donors > 1.1.1  With NAD+ or NADP+ as acceptor > 1.1.1.393  this ortholog

This ortholog is 3beta-hydroxycholanate 3-dehydrogenase (NADP+).
KEGG ortholog K22607
EC: 1.1.1.393

Cross-references:
- COG: COG1028

References:
- Devlin AS and Fischbach MA. A biosynthetic pathway for a prominent class of microbiota-derived bile acids. Nat Chem Biol 11:685-90 (2015) doi:10.1038/nchembio.1864
